EC 4.6.1.6: cytidylate cyclase (BRENDA)
Reaction: CTP = 3',5'-cyclic CMP + diphosphate
Class: Lyases > Phosphorus-oxygen lyases > Phosphorus-oxygen lyases (only sub-subclass identified to date)
Synonyms: 3',5'-cyclic-CMP synthase, CyaA, cytidyl cyclase, cytidylyl cyclase, Edema factor

Cech, S.Y.; Ignarro, L.J. Cytidine 3,5-monophosphate (cyclic CMP) formation by homogenates of mouse liver (1978), Biochem. Biophys. Res. Commun., 80, 119-125.
Organisms: Mus musculus
Protein: mouse, strain BAGG-Swiss
Natural substrates and products: CTP -> 3',5'-cyclic CMP + diphosphate
Metals and ions: Fe2+ (cyclic CMP formation is enhanced by 0.3 mM); Mn2+ (cyclic CMP formation is enhanced by 0.3 mM)
Inhibitors (-): Mn2+ (above 3 mM); enzymatic reaction is inhibited by boiling or detergents
KM: 0.16 mM for CTP (pH 7.4, 37°C)
Source tissue: liver
pH optimum: 7.4
pH range: 6-8.5
Temperature optimum: 37 °C
Temperature range: 4-45 °C

Newton, R.P.; Salih, S.A.G.; Hakeem, N.A.; Kingston, E.E.; Beynon, J.H. 3',5'-cyclic UMP, -cyclic IMP, -cyclic TMP and related enzymes in mammalian tissue (1985), Biochem. Soc. Trans., 13, 1134-1135.
Organisms: Rattus norvegicus, Rattus norvegicus Lister Hooded
Protein: rat [Rattus norvegicus]
Source tissue: heart [Rattus norvegicus]; kidney [Rattus norvegicus]; liver [Rattus norvegicus]; lung [Rattus norvegicus]; spleen [Rattus norvegicus]

Newton, R.P.; Kingston, E.E.; Hakeem, N.A.; Salih, S'A.G.; Beynon, J.H.; Moyse, C.D. Extraction, purification, identification and metabolism of 3',5'-cyclic UMP, 3',5'-cyclic IMP, and 3',5'-cyclic dTMP from rat tissues (1986), Biochem. J., 236, 431-439.
Organisms: Rattus norvegicus
Protein: rat
Source tissue: heart; intestine; kidney; liver; lung; spleen; testis

Newton, R.P.; Kingston, E.E.; Salvage, B.J.; Beynon, J.H.; Hakeem, N.A.; Wassenaar, T. Identification of the products of putative cytidylate cyclase activity (1986), Biochem. Soc. Trans., 14, 964-965.
Organisms: Rattus norvegicus
Protein: rat
Natural substrates and products: CTP -> 3',5'-cyclic CMP + diphosphate
Substrates and products: cyclic CMP is the major product, beside this cytidine 3',5'-cyclic diphosphate, cytidine 2'-monophosphate 3',5'cyclic monophosphate, 2'-O-glutamyl cytidine 3',5'-cyclic monophosphate, and 2'-O-aspartyl cytidine 3',5'-cyclic monophosphate are found

Mori, S.; Muto, N.; Yamamoto, I. Interaction of rat brain cytidylate cyclase with phospholipids (1989), Biochem. Biophys. Res. Commun., 162, 1502-1507.
Organisms: Rattus norvegicus, Rattus norvegicus Wistar
Protein: rat [Rattus norvegicus]
Natural substrates and products: CTP -> 3',5'-cyclic CMP + diphosphate [Rattus norvegicus, Rattus norvegicus Wistar]
Activators (+): L-alpha-phosphatidylcholine [Rattus norvegicus]
Inhibitors (-): deoxycholate [Rattus norvegicus]; L-alpha-Phosphatidic acid [Rattus norvegicus]; L-alpha-Phosphatidylethanolamine [Rattus norvegicus]; L-alpha-Phosphatidylserine [Rattus norvegicus]; no inhibition with L-alpha-phosphatidylcholine [Rattus norvegicus]
Localisation: membrane (membrane-bound) [Rattus norvegicus]
Source tissue: brain [Rattus norvegicus]

Mori, S.; Yanagida, M.; Kubotsu, K.; Yamamoto, I. Characterization of detergent dispersed cytidylate cyclase of rat brain (1990), Second Messengers Phosphoproteins, 13, 1-12.
Organisms: Rattus norvegicus
Protein: rat
Natural substrates and products: CTP -> 3',5'-cyclic CMP + diphosphate
Substrates and products: distinct from purine nucleotide cyclases, adenylate cyclase and guanylate cyclase
Metals and ions: Mg2+ (complete loss of activity in absence of Mg2+ or Mn2+); Mn2+
Inhibitors (-): ATP (enzyme dispersed from the membrane fraction of brain); enzyme dispersed from the membrane fraction of brain is not inhibited by GTP, also forskolin and lanthanum chloride shows no effect
KM: 0.0156 mM for CTP
Localisation: membrane (membrane-bound)
Source tissue: brain
pH optimum: 9.4 (enzyme dispersed from the membrane fraction of brain)
pH range: 7.4-9.4 (20% of activity maximum at physiological pH 7.4, maximal activity at pH 9.4, enzyme dispersed from the membrane fraction of brain)

Newton, R.P.; Salvage, B.J.; Hakeem, N.A. Cytidylate cyclase: development of assay and determination of kinetic properties of a cytidine 3,5-cyclic monophosphate-synthesizing enzyme (1990), Biochem. J., 265, 581-586.
Organisms: Rattus norvegicus
Protein: rat
Natural substrates and products: CTP -> 3',5'-cyclic CMP + diphosphate
Metals and ions: Fe2+; Mn2+
KM: 0.22 mM for CTP (pH 7.4, 37°C)
Specific activity: 0.0012 µmol/min/mg
Source tissue: brain; heart; kidney; liver; lung; ovary; spleen; stomach; testis
pH optimum: 7-7.5; 7.5 (liver enzyme)
pH range: 5.5-9.5 (about 35% of activity maximum at pH 5.5, about 55% of activity maximum at pH 9.5)

Muto, N.; Kanoh, M.; Yamamoto, I. Cytidylate cyclase activity is stimulated via activation of a guanine nucleotide-binding protein (1993), Life Sci., 52, 13-20.
Organisms: Rattus norvegicus
Protein: rat
Natural substrates and products: CTP -> 3',5'-cyclic CMP + diphosphate (cCMP biosynthesis)
Substrates and products: CTP -> 3',5'-cyclic CMP + diphosphate
Activators (+): Guanine nucleotide-binding protein (stimulation of cytidylate cyclase activity via activation of a guanine nucleotide-binding protein)
Localisation: membrane (membrane-bound)
Source tissue: brain

Newton, R.P.; Groot, N.; van Geyschem, J.; Diffley, P.E.; Walton, T.J.; Bayliss, M.A.; Harris, F.M.; Games, D.E.; Brenton, A.G. Estimation of cytidylyl cyclase activity and monitoring of side-product formation by fast-atom bombardment mass spectrometry (1997), Rapid Commun. Mass. Spectrom., 11, 189-194.
Organisms: Rattus norvegicus, Rattus norvegicus Lister Hooded
Protein: rat [Rattus norvegicus]
Natural substrates and products: CTP -> 3',5'-cyclic CMP + diphosphate [Rattus norvegicus, Rattus norvegicus Lister Hooded]
Localisation: membrane [Rattus norvegicus]
Source tissue: brain [Rattus norvegicus]; heart [Rattus norvegicus]; liver [Rattus norvegicus]

Goettle, M.; Dove, S.; Kees, F.; Schlossmann, J.; Geduhn, J.; Koenig, B.; Shen, Y.; Tang, W.J.; Kaever, V.; Seifert, R. Cytidylyl and uridylyl cyclase activity of Bacillus anthracis edema factor and Bordetella pertussis CyaA (2010), Biochemistry, 49, 5494-5503.
Organisms: Bacillus anthracis, Bordetella pertussis
Substrates and products: CTP -> 3',5'-cyclic CMP + diphosphate [Bordetella pertussis, Bacillus anthracis]
Metals and ions: Mg2+ (required) [Bacillus anthracis]; Mn2+ (required) [Bordetella pertussis]
Inhibitors (-): 9-[2-(phosphonomethoxy)ethyl]adenine diphosphate [Bacillus anthracis, Bordetella pertussis]; methylanthraniloyl-ATP [Bacillus anthracis, Bordetella pertussis]; methylanthraniloyl-CTP [Bacillus anthracis, Bordetella pertussis]; methylanthraniloyl-GTP [Bacillus anthracis, Bordetella pertussis]; methylanthraniloyl-ITP [Bacillus anthracis, Bordetella pertussis]; methylanthraniloyl-UTP [Bacillus anthracis, Bordetella pertussis]
Ki: 0.0000011 mM for 9-[2-(phosphonomethoxy)ethyl]adenine diphosphate (in 75 mM HEPES-NaOH, pH 7.4, at 37°C) [Bordetella pertussis, Bacillus anthracis]; 0.0000045 mM for 9-[2-(phosphonomethoxy)ethyl]adenine diphosphate (in 75 mM HEPES-NaOH, pH 7.4, at 37°C) [Bacillus anthracis]; 0.00008 mM for methylanthraniloyl-CTP (in 75 mM HEPES-NaOH, pH 7.4, at 37°C) [Bacillus anthracis]; 0.00058 mM for methylanthraniloyl-ATP (in 75 mM HEPES-NaOH, pH 7.4, at 37°C) [Bacillus anthracis]; 0.001 mM for methylanthraniloyl-ITP (in 75 mM HEPES-NaOH, pH 7.4, at 37°C) [Bordetella pertussis]; 0.0013 mM for methylanthraniloyl-CTP (in 75 mM HEPES-NaOH, pH 7.4, at 37°C) [Bordetella pertussis]; 0.0018 mM for methylanthraniloyl-UTP (in 75 mM HEPES-NaOH, pH 7.4, at 37°C) [Bordetella pertussis]; 0.0028 mM for methylanthraniloyl-GTP (in 75 mM HEPES-NaOH, pH 7.4, at 37°C) [Bacillus anthracis]; 0.0038 mM for methylanthraniloyl-UTP (in 75 mM HEPES-NaOH, pH 7.4, at 37°C) [Bacillus anthracis]; 0.0044 mM for methylanthraniloyl-ATP (in 75 mM HEPES-NaOH, pH 7.4,at 37°C) [Bordetella pertussis]; 0.0057 mM for methylanthraniloyl-ITP (in 75 mM HEPES-NaOH, pH 7.4, at 37°C) [Bacillus anthracis]; 0.0061 mM for methylanthraniloyl-GTP (in 75 mM HEPES-NaOH, pH 7.4, at 37°C) [Bordetella pertussis]
KM: 0.0125 mM for CTP (in the presence of 5 mM Mn2+, in 75 mM HEPES-NaOH, pH 7.4, at 37°C) [Bacillus anthracis]; 0.0686 mM for CTP (in the presence of 5 mM Mn2+, in 75 mM HEPES-NaOH, pH 7.4, at 37°C) [Bordetella pertussis]; 0.4197 mM for CTP (in the presence of 5 mM Mg2+, in 75 mM HEPES-NaOH, pH 7.4, at 37°C) [Bacillus anthracis]
kcat: 0.3 s-1 for CTP (in the presence of 5 mM Mn2+, in 75 mM HEPES-NaOH, pH 7.4, at 37°C) [Bordetella pertussis]; 7.2 s-1 for CTP (in the presence of 5 mM Mg2+, in 75 mM HEPES-NaOH, pH 7.4, at 37°C) [Bacillus anthracis]; 8.8 s-1 for CTP (in the presence of 5 mM Mn2+, in 75 mM HEPES-NaOH, pH 7.4, at 37°C) [Bacillus anthracis]
kcat/KM: 4.37 mM-1 s-1 for CTP (in the presence of 5 mM Mn2+, in 75 mM HEPES-NaOH, pH 7.4, at 37°C) [Bordetella pertussis]; 17.2 mM-1 s-1 for CTP (in the presence of 5 mM Mg2+, in 75 mM HEPES-NaOH, pH 7.4, at 37°C) [Bacillus anthracis]; 704 mM-1 s-1 for CTP (in the presence of 5 mM Mn2+, in 75 mM HEPES-NaOH, pH 7.4, at 37°C) [Bacillus anthracis]
Names used: CyaA (also possesses cytidylyl cyclase activity) [Bordetella pertussis]; cytidylyl cyclase [Bordetella pertussis, Bacillus anthracis]; Edema factor (also possesses cytidylyl cyclase activity) [Bacillus anthracis]